One subsystem of iECIAI39_1322, a genome-scale metabolic model of Escherichia coli IAI39: 1 reaction and 1 gene.

- Isochorismate → Pyruvate + Salicylate in the cytosol. Salicylate synthase (EC 4.2.99.21), encoded by irp.

Subsystem: siderophore biosynthesis